butylparaben (part 2 of 2)
Rattus norvegicus, Comparative Toxicogenomics Database, MeSH C038091

- [bisphenol A co-treated with enzacamene co-treated with octylmethoxycinnamate co-treated with butylparaben] results in decreased expression of NOTCH4 mRNA (PMID 25607892)
- [Plasticizers co-treated with Fungicides, Industrial co-treated with Linuron co-treated with enzacamene co-treated with octylmethoxycinnamate co-treated with Dichlorodiphenyl Dichloroethylene co-treated with butylparaben co-treated with Acetaminophen] results in decreased expression of NR3C1 mRNA (PMID 34383603)
- [bisphenol A co-treated with enzacamene co-treated with octylmethoxycinnamate co-treated with butylparaben co-treated with Androgen Antagonists co-treated with Acetaminophen] results in increased expression of NR3C2 mRNA (PMID 25607892)
- [bisphenol A co-treated with enzacamene co-treated with octylmethoxycinnamate co-treated with butylparaben co-treated with Androgen Antagonists co-treated with Acetaminophen] results in increased expression of NRCAM mRNA (PMID 25607892)
- [bisphenol A co-treated with enzacamene co-treated with octylmethoxycinnamate co-treated with butylparaben co-treated with Androgen Antagonists co-treated with Acetaminophen] results in decreased expression of NRG1 mRNA (PMID 25607892)
- [bisphenol A co-treated with enzacamene co-treated with octylmethoxycinnamate co-treated with butylparaben] results in decreased expression of NRG1 mRNA (PMID 25607892)
- [bisphenol A co-treated with enzacamene co-treated with octylmethoxycinnamate co-treated with butylparaben co-treated with Androgen Antagonists co-treated with Acetaminophen] results in increased expression of NRXN1 mRNA (PMID 25607892)
- [bisphenol A co-treated with enzacamene co-treated with octylmethoxycinnamate co-treated with butylparaben co-treated with Androgen Antagonists co-treated with Acetaminophen] results in increased expression of NRXN2 mRNA (PMID 25607892)
- [bisphenol A co-treated with enzacamene co-treated with octylmethoxycinnamate co-treated with butylparaben] results in decreased expression of NRXN2 mRNA (PMID 25607892)
- [bisphenol A co-treated with enzacamene co-treated with octylmethoxycinnamate co-treated with butylparaben co-treated with Androgen Antagonists co-treated with Acetaminophen] results in increased expression of NTRK1 mRNA (PMID 25607892)
- [bisphenol A co-treated with enzacamene co-treated with octylmethoxycinnamate co-treated with butylparaben co-treated with Androgen Antagonists co-treated with Acetaminophen] results in decreased expression of NTRK2 mRNA (PMID 25607892)
- [bisphenol A co-treated with enzacamene co-treated with octylmethoxycinnamate co-treated with butylparaben] results in increased expression of NTRK2 mRNA (PMID 25607892)
- [bisphenol A co-treated with enzacamene co-treated with octylmethoxycinnamate co-treated with butylparaben co-treated with Androgen Antagonists co-treated with Acetaminophen] results in increased expression of NTRK3 mRNA (PMID 25607892)
- [bisphenol A co-treated with enzacamene co-treated with octylmethoxycinnamate co-treated with butylparaben] results in increased expression of NTRK3 mRNA (PMID 25607892)
- [bisphenol A co-treated with enzacamene co-treated with octylmethoxycinnamate co-treated with butylparaben] results in decreased expression of NXPH3 mRNA (PMID 25607892)
- [Plasticizers co-treated with Fungicides, Industrial co-treated with Linuron co-treated with enzacamene co-treated with octylmethoxycinnamate co-treated with Dichlorodiphenyl Dichloroethylene co-treated with butylparaben co-treated with Acetaminophen] results in decreased expression of OXT mRNA (PMID 34383603)
- [bisphenol A co-treated with enzacamene co-treated with octylmethoxycinnamate co-treated with butylparaben co-treated with Androgen Antagonists co-treated with Acetaminophen] results in decreased expression of PGR mRNA (PMID 25607892)
- Fulvestrant inhibits the reaction [butylparaben results in increased expression of PGR mRNA] (PMID 19654335)
- Fulvestrant inhibits the reaction [butylparaben results in increased expression of PGR protein] (PMID 19654335)
- [Plasticizers co-treated with Fungicides, Industrial co-treated with Linuron co-treated with enzacamene co-treated with octylmethoxycinnamate co-treated with Dichlorodiphenyl Dichloroethylene co-treated with butylparaben co-treated with Acetaminophen] affects the expression of POMC mRNA (PMID 34383603)
- [Plasticizers co-treated with Fungicides, Industrial co-treated with Linuron co-treated with enzacamene co-treated with octylmethoxycinnamate co-treated with Dichlorodiphenyl Dichloroethylene co-treated with butylparaben co-treated with Acetaminophen] results in decreased expression of PPP1R1B mRNA (PMID 34383603)
- [bisphenol A co-treated with enzacamene co-treated with octylmethoxycinnamate co-treated with butylparaben co-treated with Androgen Antagonists co-treated with Acetaminophen] results in decreased expression of PRKN mRNA (PMID 25607892)
- [bisphenol A co-treated with enzacamene co-treated with octylmethoxycinnamate co-treated with butylparaben] results in decreased expression of PRKN mRNA (PMID 25607892)
- [bisphenol A co-treated with enzacamene co-treated with octylmethoxycinnamate co-treated with butylparaben co-treated with Androgen Antagonists co-treated with Acetaminophen] results in decreased expression of RELN mRNA (PMID 25607892)
- [bisphenol A co-treated with enzacamene co-treated with octylmethoxycinnamate co-treated with butylparaben co-treated with Androgen Antagonists co-treated with Acetaminophen] results in decreased expression of ROBO1 mRNA (PMID 25607892)
- Fulvestrant inhibits the reaction [butylparaben results in increased expression of S100G mRNA] (PMID 19654335)
- Fulvestrant inhibits the reaction [butylparaben results in increased expression of S100G protein] (PMID 19654335)
- [bisphenol A co-treated with enzacamene co-treated with octylmethoxycinnamate co-treated with butylparaben co-treated with Androgen Antagonists co-treated with Acetaminophen] results in increased expression of SHANK1 mRNA (PMID 25607892)
- [bisphenol A co-treated with enzacamene co-treated with octylmethoxycinnamate co-treated with butylparaben] results in increased expression of SHANK1 mRNA (PMID 25607892)
- [bisphenol A co-treated with enzacamene co-treated with octylmethoxycinnamate co-treated with butylparaben co-treated with Androgen Antagonists co-treated with Acetaminophen] results in decreased expression of SHANK2 mRNA (PMID 25607892)
- [bisphenol A co-treated with enzacamene co-treated with octylmethoxycinnamate co-treated with butylparaben] results in decreased expression of SHANK2 mRNA (PMID 25607892)
- [bisphenol A co-treated with enzacamene co-treated with octylmethoxycinnamate co-treated with butylparaben] results in increased expression of SHANK3 mRNA (PMID 25607892)
- [bisphenol A co-treated with enzacamene co-treated with octylmethoxycinnamate co-treated with butylparaben co-treated with Androgen Antagonists co-treated with Acetaminophen] results in increased expression of SLC17A7 mRNA (PMID 25607892)
- [bisphenol A co-treated with enzacamene co-treated with octylmethoxycinnamate co-treated with butylparaben co-treated with Androgen Antagonists co-treated with Acetaminophen] results in increased expression of SLC1A1 mRNA (PMID 25607892)
- [bisphenol A co-treated with enzacamene co-treated with octylmethoxycinnamate co-treated with butylparaben] results in increased expression of SLC1A2 mRNA (PMID 25607892)
- [bisphenol A co-treated with enzacamene co-treated with octylmethoxycinnamate co-treated with butylparaben co-treated with Androgen Antagonists co-treated with Acetaminophen] results in increased expression of SLC1A3 mRNA (PMID 25607892)
- [bisphenol A co-treated with enzacamene co-treated with octylmethoxycinnamate co-treated with butylparaben] results in increased expression of SLC1A3 mRNA (PMID 25607892)
- [bisphenol A co-treated with enzacamene co-treated with octylmethoxycinnamate co-treated with butylparaben co-treated with Androgen Antagonists co-treated with Acetaminophen] results in increased expression of SLC1A6 mRNA (PMID 25607892)
- [bisphenol A co-treated with enzacamene co-treated with octylmethoxycinnamate co-treated with butylparaben] results in decreased expression of SLIT1 mRNA (PMID 25607892)
- [bisphenol A co-treated with enzacamene co-treated with octylmethoxycinnamate co-treated with butylparaben] results in increased expression of SLIT1 mRNA (PMID 25607892)
- [bisphenol A co-treated with enzacamene co-treated with octylmethoxycinnamate co-treated with butylparaben] results in decreased expression of SPTBN2 mRNA (PMID 25607892)
- [bisphenol A co-treated with enzacamene co-treated with octylmethoxycinnamate co-treated with butylparaben] results in increased expression of STMN2 mRNA (PMID 25607892)
- [bisphenol A co-treated with enzacamene co-treated with octylmethoxycinnamate co-treated with butylparaben co-treated with Androgen Antagonists co-treated with Acetaminophen] results in decreased expression of STS mRNA (PMID 25607892)
- [bisphenol A co-treated with enzacamene co-treated with octylmethoxycinnamate co-treated with butylparaben] results in decreased expression of STS mRNA (PMID 25607892)
- [bisphenol A co-treated with enzacamene co-treated with octylmethoxycinnamate co-treated with butylparaben] results in increased expression of STX1B mRNA (PMID 25607892)
- [bisphenol A co-treated with enzacamene co-treated with octylmethoxycinnamate co-treated with butylparaben co-treated with Androgen Antagonists co-treated with Acetaminophen] results in increased expression of STXBP1 mRNA (PMID 25607892)
- [bisphenol A co-treated with enzacamene co-treated with octylmethoxycinnamate co-treated with butylparaben] results in increased expression of STXBP1 mRNA (PMID 25607892)
- [bisphenol A co-treated with enzacamene co-treated with octylmethoxycinnamate co-treated with butylparaben] results in decreased expression of SYNGAP1 mRNA (PMID 25607892)
- [bisphenol A co-treated with enzacamene co-treated with octylmethoxycinnamate co-treated with butylparaben] results in increased expression of SYP mRNA (PMID 25607892)
- [bisphenol A co-treated with enzacamene co-treated with octylmethoxycinnamate co-treated with butylparaben co-treated with Androgen Antagonists co-treated with Acetaminophen] results in decreased expression of SYT6 mRNA (PMID 25607892)
- [bisphenol A co-treated with enzacamene co-treated with octylmethoxycinnamate co-treated with butylparaben co-treated with Androgen Antagonists co-treated with Acetaminophen] results in decreased expression of TGFB1 mRNA (PMID 25607892)
- [Plasticizers co-treated with Fungicides, Industrial co-treated with Linuron co-treated with enzacamene co-treated with octylmethoxycinnamate co-treated with Dichlorodiphenyl Dichloroethylene co-treated with butylparaben co-treated with Acetaminophen] results in decreased expression of TH mRNA (PMID 34383603)
- [bisphenol A co-treated with enzacamene co-treated with octylmethoxycinnamate co-treated with butylparaben co-treated with Androgen Antagonists co-treated with Acetaminophen] results in increased expression of TSC2 mRNA (PMID 25607892)
- [bisphenol A co-treated with enzacamene co-treated with octylmethoxycinnamate co-treated with butylparaben] results in increased expression of TSC2 mRNA (PMID 25607892)
- [bisphenol A co-treated with enzacamene co-treated with octylmethoxycinnamate co-treated with butylparaben co-treated with Androgen Antagonists co-treated with Acetaminophen] results in decreased expression of TSNAX mRNA (PMID 25607892)
- [bisphenol A co-treated with enzacamene co-treated with octylmethoxycinnamate co-treated with butylparaben] results in decreased expression of UNC5A mRNA (PMID 25607892)
- [bisphenol A co-treated with enzacamene co-treated with octylmethoxycinnamate co-treated with butylparaben] results in decreased expression of UNC5B mRNA (PMID 25607892)
- [bisphenol A co-treated with enzacamene co-treated with octylmethoxycinnamate co-treated with butylparaben co-treated with Androgen Antagonists co-treated with Acetaminophen] results in increased expression of UNC5C mRNA (PMID 25607892)
- [bisphenol A co-treated with enzacamene co-treated with octylmethoxycinnamate co-treated with butylparaben] results in increased expression of UNC5C mRNA (PMID 25607892)
- [bisphenol A co-treated with enzacamene co-treated with octylmethoxycinnamate co-treated with butylparaben co-treated with Androgen Antagonists co-treated with Acetaminophen] results in increased expression of VEGFA mRNA (PMID 25607892)
- [bisphenol A co-treated with enzacamene co-treated with octylmethoxycinnamate co-treated with butylparaben co-treated with Androgen Antagonists co-treated with Acetaminophen] results in decreased expression of VLDLR mRNA (PMID 25607892)

Effects on cell and tissue processes:
- [[Plasticizers co-treated with Fungicides, Industrial co-treated with Linuron co-treated with enzacamene co-treated with octylmethoxycinnamate co-treated with Dichlorodiphenyl Dichloroethylene co-treated with butylparaben co-treated with Acetaminophen] affects ovarian follicle development] which results in decreased antral ovarian follicle growth, in Ovarian Follicle (PMID 34383603)
- butylparaben results in increased cell population proliferation, in Leydig Cells (PMID 27444704)
- butylparaben affects cellular respiration, in Testis, Mitochondria (PMID 33140513)
- butylparaben results in increased diestrus, in Uterus, Vagina (PMID 28208728)
- [[Plasticizers co-treated with Fungicides, Industrial co-treated with Linuron co-treated with enzacamene co-treated with octylmethoxycinnamate co-treated with Dichlorodiphenyl Dichloroethylene co-treated with butylparaben co-treated with Acetaminophen] affects estrous cycle] which results in decreased diestrus, in Ovary (PMID 34383603)
- butylparaben results in decreased endocrine signaling, in Urogenital System (PMID 27122241)
- butylparaben results in increased estrogen biosynthetic process, in Serum (PMID 26888303)
- [Plasticizers co-treated with Fungicides, Industrial co-treated with Linuron co-treated with enzacamene co-treated with octylmethoxycinnamate co-treated with Dichlorodiphenyl Dichloroethylene co-treated with butylparaben co-treated with Acetaminophen] affects estrous cycle, in Ovary (PMID 34383603)
- [[Plasticizers co-treated with Fungicides, Industrial co-treated with Linuron co-treated with enzacamene co-treated with octylmethoxycinnamate co-treated with Dichlorodiphenyl Dichloroethylene co-treated with butylparaben co-treated with Acetaminophen] affects estrous cycle] which results in decreased proestrus, in Ovary (PMID 34383603)
- [[Plasticizers co-treated with Fungicides, Industrial co-treated with Linuron co-treated with enzacamene co-treated with octylmethoxycinnamate co-treated with Dichlorodiphenyl Dichloroethylene co-treated with butylparaben co-treated with Acetaminophen] affects estrous cycle] which results in increased estrus, in Ovary (PMID 34383603)
- [[Plasticizers co-treated with Fungicides, Industrial co-treated with Linuron co-treated with enzacamene co-treated with octylmethoxycinnamate co-treated with Dichlorodiphenyl Dichloroethylene co-treated with butylparaben co-treated with Acetaminophen] affects ovarian follicle development] which results in increased female germ-line cyst formation, in Ovarian Follicle (PMID 34383603)
- butylparaben affects female gonad development, in Ovary (PMID 27122241)
- [butylparaben results in increased follicle-stimulating hormone secretion] which results in increased secretion of FSHB protein, in Serum (PMID 28208728)
- [[Plasticizers co-treated with Fungicides, Industrial co-treated with Linuron co-treated with enzacamene co-treated with octylmethoxycinnamate co-treated with Dichlorodiphenyl Dichloroethylene co-treated with butylparaben co-treated with Acetaminophen] affects ovarian follicle development] which results in increased germ cell development, in Ovarian Follicle (PMID 34383603)
- [Plasticizers co-treated with Fungicides, Industrial co-treated with Linuron co-treated with enzacamene co-treated with octylmethoxycinnamate co-treated with Dichlorodiphenyl Dichloroethylene co-treated with butylparaben co-treated with Acetaminophen] affects H3K27me3 modified histone binding, in Chromatin (PMID 34383603)
- [[Plasticizers co-treated with Fungicides, Industrial co-treated with Linuron co-treated with enzacamene co-treated with octylmethoxycinnamate co-treated with Dichlorodiphenyl Dichloroethylene co-treated with butylparaben co-treated with Acetaminophen] affects H3K27me3 modified histone binding] which affects the expression of CRH mRNA, in Chromatin (PMID 34383603)
- [[Plasticizers co-treated with Fungicides, Industrial co-treated with Linuron co-treated with enzacamene co-treated with octylmethoxycinnamate co-treated with Dichlorodiphenyl Dichloroethylene co-treated with butylparaben co-treated with Acetaminophen] affects H3K27me3 modified histone binding] which results in decreased expression of KISS1 mRNA, in Chromatin (PMID 34383603)
- [[Plasticizers co-treated with Fungicides, Industrial co-treated with Linuron co-treated with enzacamene co-treated with octylmethoxycinnamate co-treated with Dichlorodiphenyl Dichloroethylene co-treated with butylparaben co-treated with Acetaminophen] affects H3K27me3 modified histone binding] which results in decreased expression of NR3C1 mRNA, in Chromatin (PMID 34383603)
- [[Plasticizers co-treated with Fungicides, Industrial co-treated with Linuron co-treated with enzacamene co-treated with octylmethoxycinnamate co-treated with Dichlorodiphenyl Dichloroethylene co-treated with butylparaben co-treated with Acetaminophen] affects H3K27me3 modified histone binding] which results in decreased expression of TH mRNA, in Chromatin (PMID 34383603)
- [Plasticizers co-treated with Fungicides, Industrial co-treated with Linuron co-treated with enzacamene co-treated with octylmethoxycinnamate co-treated with Dichlorodiphenyl Dichloroethylene co-treated with butylparaben co-treated with Acetaminophen] affects histone H3-K27 trimethylation, in Chromatin (PMID 34383603)
- [Plasticizers co-treated with Fungicides, Industrial co-treated with Linuron co-treated with enzacamene co-treated with octylmethoxycinnamate co-treated with Dichlorodiphenyl Dichloroethylene co-treated with butylparaben co-treated with Acetaminophen] affects histone H3-K4 trimethylation, in Chromatin (PMID 34383603)
- [Plasticizers co-treated with Fungicides, Industrial co-treated with Linuron co-treated with enzacamene co-treated with octylmethoxycinnamate co-treated with Dichlorodiphenyl Dichloroethylene co-treated with butylparaben co-treated with Acetaminophen] affects histone H3-K9 acetylation, in Chromatin (PMID 34383603)
- butylparaben inhibits the reaction [Triclosan results in increased lipid oxidation], in Testis (PMID 29350491)
- butylparaben inhibits the reaction [[Triclosan results in increased lipid oxidation] which results in increased abundance of Malondialdehyde], in Testis (PMID 29350491)
- butylparaben results in increased lipid oxidation, in Testis (PMID 29350491)
- [butylparaben results in increased lipid oxidation] which results in increased abundance of Malondialdehyde, in Testis (PMID 29350491)
- Triclosan promotes the reaction [butylparaben results in increased lipid oxidation], in Testis (PMID 29350491)
- Triclosan promotes the reaction [[butylparaben results in increased lipid oxidation] which results in increased abundance of Malondialdehyde], in Testis (PMID 29350491)
- [Plasticizers co-treated with Fungicides, Industrial co-treated with Linuron co-treated with enzacamene co-treated with octylmethoxycinnamate co-treated with Dichlorodiphenyl Dichloroethylene co-treated with butylparaben co-treated with Acetaminophen] affects lysine-acetylated histone binding, in Chromatin (PMID 34383603)
- [[Plasticizers co-treated with Fungicides, Industrial co-treated with Linuron co-treated with enzacamene co-treated with octylmethoxycinnamate co-treated with Dichlorodiphenyl Dichloroethylene co-treated with butylparaben co-treated with Acetaminophen] affects lysine-acetylated histone binding] which results in decreased expression of ESR1 mRNA, in Chromatin (PMID 34383603)
- [[Plasticizers co-treated with Fungicides, Industrial co-treated with Linuron co-treated with enzacamene co-treated with octylmethoxycinnamate co-treated with Dichlorodiphenyl Dichloroethylene co-treated with butylparaben co-treated with Acetaminophen] affects lysine-acetylated histone binding] which results in decreased expression of NR3C1 mRNA, in Chromatin (PMID 34383603)
- butylparaben affects male gonad development, in Testis, Germ Cells (PMID 26888303)
- butylparaben affects male gonad development, in Testis, Epithelium (PMID 26888303)
- butylparaben affects male gonad development, in Testis, Seminiferous Tubules (PMID 26888303)
- butylparaben affects male gonad development, in Testis, Leydig Cells (PMID 26888303)
- butylparaben results in increased mammary gland development, in Mammary Glands, Animal (PMID 27122241)
- [Plasticizers co-treated with Fungicides, Industrial co-treated with Linuron co-treated with enzacamene co-treated with octylmethoxycinnamate co-treated with Dichlorodiphenyl Dichloroethylene co-treated with butylparaben co-treated with Acetaminophen] affects maternal behavior (PMID 34383603)
- [Plasticizers co-treated with Fungicides, Industrial co-treated with Linuron co-treated with enzacamene co-treated with octylmethoxycinnamate co-treated with Dichlorodiphenyl Dichloroethylene co-treated with butylparaben co-treated with Acetaminophen] affects methylated histone binding, in Chromatin (PMID 34383603)
- [[Plasticizers co-treated with Fungicides, Industrial co-treated with Linuron co-treated with enzacamene co-treated with octylmethoxycinnamate co-treated with Dichlorodiphenyl Dichloroethylene co-treated with butylparaben co-treated with Acetaminophen] affects methylated histone binding] which affects the expression of POMC mRNA, in Chromatin (PMID 34383603)
- [[Plasticizers co-treated with Fungicides, Industrial co-treated with Linuron co-treated with enzacamene co-treated with octylmethoxycinnamate co-treated with Dichlorodiphenyl Dichloroethylene co-treated with butylparaben co-treated with Acetaminophen] affects methylated histone binding] which results in decreased expression of NR3C1 mRNA, in Chromatin (PMID 34383603)
- [[Plasticizers co-treated with Fungicides, Industrial co-treated with Linuron co-treated with enzacamene co-treated with octylmethoxycinnamate co-treated with Dichlorodiphenyl Dichloroethylene co-treated with butylparaben co-treated with Acetaminophen] affects methylated histone binding] which results in decreased expression of OXT mRNA, in Chromatin (PMID 34383603)
- [[Plasticizers co-treated with Fungicides, Industrial co-treated with Linuron co-treated with enzacamene co-treated with octylmethoxycinnamate co-treated with Dichlorodiphenyl Dichloroethylene co-treated with butylparaben co-treated with Acetaminophen] affects methylated histone binding] which results in decreased expression of TH mRNA, in Chromatin (PMID 34383603)
- butylparaben inhibits the reaction [Succinic Acid results in increased mitochondrial depolarization], in Testis, Mitochondria (PMID 33140513)
- butylparaben results in increased negative regulation of flagellated sperm motility, in Spermatozoa (PMID 29350491)
- Triclosan promotes the reaction [butylparaben results in increased negative regulation of flagellated sperm motility], in Testis (PMID 29350491)
- butylparaben results in increased negative regulation of superoxide dismutase activity, in Testis (PMID 29350491)
- Triclosan inhibits the reaction [butylparaben results in increased negative regulation of superoxide dismutase activity], in Testis (PMID 29350491)
- butylparaben results in increased negative regulation of testosterone secretion, in Serum (PMID 29350491)
- [[Plasticizers co-treated with Fungicides, Industrial co-treated with Linuron co-treated with enzacamene co-treated with octylmethoxycinnamate co-treated with Dichlorodiphenyl Dichloroethylene co-treated with butylparaben co-treated with Acetaminophen] affects ovarian follicle development] which results in increased ovarian follicle atresia, in Ovarian Follicle (PMID 34383603)
- butylparaben affects ovarian follicle development, in Ovarian Follicle (PMID 22777679)
- [butylparaben affects ovarian follicle development] which affects primary follicle stage, in Ovarian Follicle (PMID 22777679)
- butylparaben results in decreased ovarian follicle development, in Ovarian Follicle (PMID 28208728)
- [Plasticizers co-treated with Fungicides, Industrial co-treated with Linuron co-treated with enzacamene co-treated with octylmethoxycinnamate co-treated with Dichlorodiphenyl Dichloroethylene co-treated with butylparaben co-treated with Acetaminophen] affects ovarian follicle development, in Ovarian Follicle (PMID 34383603)
- butylparaben inhibits the reaction [Triclosan results in increased positive regulation of estradiol secretion], in Testis (PMID 29350491)
- butylparaben results in increased positive regulation of estradiol secretion, in Serum (PMID 29350491)
- Triclosan inhibits the reaction [butylparaben results in increased positive regulation of estradiol secretion], in Testis (PMID 29350491)
- butylparaben inhibits the reaction [Triclosan results in increased positive regulation of superoxide dismutase activity], in Testis (PMID 29350491)
- butylparaben results in decreased prostate gland development, in Prostate (PMID 27122241)
- butylparaben affects regulation of steroid biosynthetic process, in Urogenital System (PMID 27122241)
- butylparaben affects seminiferous tubule development, in Testis (PMID 27444704)
- butylparaben affects spermatogenesis, in Testis (PMID 27444704)
- butylparaben results in decreased spermatogenesis, in Spermatozoa (PMID 27122241)
- butylparaben results in decreased spermatogenesis, in Testis (PMID 29350491)
- butylparaben affects sperm motility, in Spermatozoa (PMID 27444704)
- butylparaben results in decreased testosterone biosynthetic process, in Serum (PMID 26888303)
- butylparaben results in increased testosterone biosynthetic process, in Serum (PMID 27444704)
- butylparaben affects thyroid hormone metabolic process, in Serum (PMID 32798586)
- [butylparaben affects thyroid hormone metabolic process] which results in decreased abundance of Thyroxine, in Serum (PMID 32798586)
- [butylparaben affects thyroid hormone metabolic process] which results in increased abundance of Triiodothyronine, in Serum (PMID 32798586)
